Acsm2a, acyl-CoA synthetase medium-chain family member 2A (Rattus norvegicus)

Lipid-related gene in the LIPID MAPS Proteome Database (LMP012974). Gene ID 246263. UniProt O70490.

Synonyms: KS; Acsm2;
Alternate names: acyl-coenzyme A synthetase ACSM2, mitochondrial; butyrate--CoA ligase 2; kidney-specific protein KS; kidney-specific protein (KS); butyryl coenzyme A synthetase 2; butyryl-coenzyme A synthetase 2; middle-chain acyl-CoA synthetase 2; xenobiotic/medium-chain fatty acid:CoA ligase; acyl-CoA synthetase medium-chain family member 2;
Map Location: 1q35
EC Number: 6.2.1.2
Summary: may bind AMP; may be involved in kidney function [RGD, Feb 2006]
Catalytic Activity: ATP + a carboxylate + CoA = AMP + diphosphate + an acyl-CoA.
Cofactor: Name=Mg(2+); Xref=ChEBI:CHEBI:18420; Evidence= ; Name=Mn(2+); Xref=ChEBI:CHEBI:29035; Evidence= ;
Enzyme Regulation: Activated by monovalent cations, such as potassium, rubidium or ammonium
Function: Has medium-chain fatty acid:CoA ligase activity with broad substrate specificity (in vitro). Acts on acids from C(4) to C(11) and on the corresponding 3-hydroxy- and 2,3- or 3,4- unsaturated acids (in vitro) (By similarity)
Induction: Down-regulated in kidneys from a strain of spontaneously hypertensive rats (SHR). Down-regulated after unilateral ureteral obstruction or unilateral nephrectomy
Similarity: Belongs to the ATP-dependent AMP-binding enzyme family
Subcellular Location: Mitochondrion matrix .
Subunit: Monomer
Tissue Specificity: Detected in kidney, in proximal tubules
KEGG pathways: Butanoate metabolism; Metabolic pathways
Reactome pathways: Amino Acid conjugation; Biological oxidations; Conjugation of benzoate with glycine; Conjugation of carboxylic acids; Conjugation of phenylacetate with glutamine; Conjugation of salicylate with glycine; Metabolism; Phase II conjugation
GO function: ATP binding (IEA); butyrate-CoA ligase activity (IEA); metal ion binding (IEA)
GO process: fatty acid metabolic process (IEA)
GO component: mitochondrion (IEA)
Domains: AMP-binding enzyme C-terminal domain; AMP-binding, conserved site; AMP-dependent synthetase/ligase